Plata2010_P_falciparum_iTH366 (BioModels MODEL1007060000): Carbohydrates AminosugarsMetabolism
Organism: Plasmodium falciparum
7 reactions and 8 genes.

- D Fructose 6 phosphate + L Glutamine -> D Glucosamine 6 phosphate + L Glutamate in the cytosol. glutamine-fructose-6-phosphate transaminase (isomerizing) (EC 2.6.1.16), encoded by PF10_0245.
- Acetyl CoA + D Glucosamine 6 phosphate <-> N Acetyl D glucosamine 6 phosphate + CoA + H_H in the cytosol. glucosamine-phosphate_N-acetyltransferase (EC 2.3.1.4), no gene assigned.
- N Acetyl D glucosamine 6 phosphate <-> N Acetyl D glucosamine 1 phosphate in the cytosol. Phosphoacetylglucosamine_mutase (EC 5.4.2.3), encoded by PF11_0311.
- N Acetyl D glucosamine 1 phosphate + H_H + UTP_C9H11N2O15P3 -> Diphosphate_HO7P2 + UDP N acetyl D glucosamine in the cytosol. UDP-N-acetylglucosamine_diphosphorylase (EC 2.7.7.23), encoded by MAL13P1_218.
- 0.1 Dolichol phosphate + UDP N acetyl D glucosamine -> 0.1 N-Acetyl-D-glucosaminyldiphosphodolichol, human liver homolog_C1160H1898N10O120P20 + UMP_C9H11N2O9P in the cytosol. UDP-N-acetylglucosamine-dolichyl-phosphate_N-acetylglucosaminephosphotransferase (EC 2.7.8.15), encoded by PFC0935c.
- rotein-linke + 0.1 alpha-D-Glucosyl)3-(alpha-D-mannosyl)8-beta-D-mannosyl-diacetylchitobiosyldiphosphodolichol -> 0.1 Dolichol diphosphate + alpha-D-Glucosyl)3-(alpha-D-mannosyl)8-beta-D-mannosyl-diacetylchitobiosyl-L-asparagine + H_H in the cytosol. dolichyl-diphosphooligosaccharide-protein_glycotransferase (EC 2.4.1.119), encoded by (PF11_0173) or (PFI0960w).
- hitin_C24H41N3O16 + 2 H2O_H2O -> 3 N Acetyl D glucosamine in the cytosol. chitinase (EC 3.2.1.14), encoded by (PF07_0009) or (PFL2510w).